# Myosin regulatory light chain interacting protein (Myosin regulatory light chain interacting protein, isoform CRA_a) (gene MYLIP, UniProt Q8WY64, HMDBP09279)

Organism: Homo sapiens
Type: enzyme
EC: 2.3.2.27
Domains: zf-C3HC4 (PF00097), FERM_M (PF00373)

## Associated metabolites
Adenosine monophosphate; Pyrophosphate; Adenosine triphosphate; Phosphate

## Gene Ontology
Component: ubiquitin ligase complex; intracellular non-membrane-bound organelle; non-membrane-bound organelle; cytoskeleton; cell; intracellular; membrane; cytoplasm; organelle; protein complex
Function: acid-amino acid ligase activity; cation binding; binding; catalytic activity; transition metal ion binding; zinc ion binding; ligase activity; protein binding; cytoskeletal protein binding; ligase activity, forming carbon-nitrogen bonds; ubiquitin-protein ligase activity; ion binding
Process: physiological process; biopolymer metabolism; biopolymer modification; protein modification; ubiquitin cycle; protein ubiquitination; metabolism; macromolecule metabolism